TRIM71 (tripartite motif containing 71)
Signalling relations curated in SPIKE. Organism: Homo sapiens.

- Upstream: MIRLET7C inhibits (-) TRIM71 [Lin 2007, PMID 17890240]
- Upstream: let-7a inhibits (-) TRIM71 [Lin 2007, PMID 17890240]